npepps (ZFIN:ZDB-GENE-060524-3)
GO-CAM causal activity model. Organism: Danio rerio.

Annotated activities:
- npepps has aminopeptidase activity [direct assay: PMID 21276865]